A biosynthetic gene cluster
Organism: Streptomyces ahygroscopicus subsp. wuzhouensis (NCBI taxon 387850)
Biosynthetic class: other
Locus: JX576291.1
Annotation: completeness unknown, quality questionable.

Genes, in cluster order
- tymA (AFV92621.1; 958 aa, + strand): TymA. predicted role: regulatory
- tymM (AFV92622.1; 238 aa, + strand): TymM. predicted role: biosynthetic, additional; domains Asn_synthase
- tymI (AFV92623.1; 219 aa, - strand): TymI. predicted role: biosynthetic, additional
- tymH (AFV92624.1; 168 aa, - strand): TymH
- tymG (AFV92625.1; 351 aa, - strand): TymG
- tymF (AFV92626.1; 461 aa, - strand): TymF. predicted role: biosynthetic, additional
- tymE (AFV92627.1; 381 aa, - strand): TymE
- tymD (AFV92628.1; 201 aa, - strand): TymD
- tymC (AFV92630.1; 209 aa, - strand): ToyC. predicted role: biosynthetic, additional; domains Fer4_12, PF04055
- tymB (AFV92629.1; 120 aa, - strand): TymB. predicted role: biosynthetic; domains ToyB

References: PMID 28342817

This cluster makes toyocamycin (MIBiG BGC0000881).

Compounds
- toyocamycin: C12H13N5O4, 291.0968 Da; SMILES C1=C(C2=C(N1[C@H]3[C@@H]([C@@H]([C@H](O3)CO)O)O)N=CN=C2N)C#N; database ids pubchem:11824